Mir505 (MGI:MGI:3629955)
Organism: Mus musculus
Type: Gene Ontology causal activity model

Annotated activities:
- Mir505 has mRNA 3'-UTR binding [PMID 31544253]
- Mir505 acts causally upstream of or within macrophage activation (occurs in cellular_component; occurs in M2 macrophage) [PMID 31544253]
- Mir505 acts causally upstream of or within positive regulation of gene expression (input Vegfa) [PMID 31544253]
- Mir505 acts causally upstream of or within miRNA-mediated post-transcriptional gene silencing (input Tmem229b) [PMID 31544253]
Other statements:
- Mir505 (part of RISC complex) [PMID 23185045]